A KEGG ortholog group

[Pathways]
* mTOR signaling pathway (map04150)
* Wnt signaling pathway (map04310)
* Axon guidance (map04360)
* Hippo signaling pathway (map04390)
* Cadherin signaling (map04519)
* Signaling pathways regulating pluripotency of stem cells (map04550)
* Melanogenesis (map04916)
* Cushing syndrome (map04934)
* Alzheimer disease (map05010)
* Pathways of neurodegeneration - multiple diseases (map05022)
* Human papillomavirus infection (map05165)
* Pathways in cancer (map05200)
* Proteoglycans in cancer (map05205)
* Basal cell carcinoma (map05217)
* Breast cancer (map05224)
* Hepatocellular carcinoma (map05225)
* Gastric cancer (map05226)

[Diseases]
* Robinow syndrome (H00485)

[Functional classification]
* KEGG Orthology (KO) > Brite Hierarchies > Protein families: signaling and cellular processes > Glycosaminoglycan binding proteins
* Glycosaminoglycan binding proteins > Heparan sulfate / Heparin > Morphogens

Name of this ortholog: wingless-type MMTV integration site family, member 5
KEGG ortholog K00444
Symbol: WNT5

[Genes in model organisms]
* Homo sapiens (human): WNT5A, WNT5B
* Mus musculus (house mouse): Wnt5a, Wnt5b
* Drosophila melanogaster (fruit fly): Wnt5
* Rattus norvegicus (rat): Wnt5b, Wnt5a
* Danio rerio (zebrafish): wnt5b, wnt5a

[Cross-references]
* GO: 0005109

[References]
* Yamaguchi TP et al. A Wnt5a pathway underlies outgrowth of multiple structures in the vertebrate embryo. Development 126:1211-23 (1999)
* Clark CC et al. Molecular cloning of the human proto-oncogene Wnt-5A and mapping of the gene (WNT5A) to chromosome 3p14-p21. Genomics 18:249-60 (1993) PMID:8288227
* Saitoh T and Katoh M. Molecular cloning and characterization of human WNT5B on chromosome 12p13.3 region. Int J Oncol 19:347-51 (2001) doi:10.3892/ijo.19.2.347
